PIK3CG
Mus musculus, iPTMnet

Note: the organism is that of the substrates

Substrates (phosphorylation sites) (1):
- Tpm2 (tropomyosin 2, beta): S61 (UniProt); PMID 16094730
